Carnitine metabolism in Salmonella gallinarum (strain 287/91 / NCTC 13346)

Class: Amine and polyamine metabolism

Member: Crotonobetainyl-CoA reductase, gene caiA (SG0076), UniProt B5RGA6, EC 1.3.8.13
  4-(trimethylamino)butanoyl-CoA + oxidized [electron-transfer flavoprotein] + H(+) = crotonobetainyl-CoA + reduced [electron-transfer flavoprotein] [RHEA:51584]
  Cofactors: FAD
  Location: Cytoplasm
  Function: Catalyzes the reduction of crotonobetainyl-CoA to gamma-butyrobetainyl-CoA.
  Evidence for the pathway: by sequence model
Member: L-carnitine CoA-transferase, gene caiB (SG0075), UniProt B5RGA5, EC 2.8.3.21
  crotonobetainyl-CoA + (R)-carnitine = crotonobetaine + (R)-carnitinyl-CoA [RHEA:28526]
  4-(trimethylamino)butanoyl-CoA + (R)-carnitine = (R)-carnitinyl-CoA + 4-(trimethylamino)butanoate [RHEA:28418]
  Location: Cytoplasm
  Function: Catalyzes the reversible transfer of the CoA moiety from gamma-butyrobetainyl-CoA to L-carnitine to generate L-carnitinyl-CoA and gamma-butyrobetaine. Is also able to catalyze the reversible transfer of the CoA moiety from gamma-butyrobetainyl-CoA or L-carnitinyl-CoA to crotonobetaine to generate crotonobetainyl-CoA.
  Evidence for the pathway: by sequence model
Member: Carnitinyl-CoA dehydratase, gene caiD (SG0073), UniProt B5RGA4, EC 4.2.1.149
  (R)-carnitinyl-CoA = crotonobetainyl-CoA + H2O [RHEA:28338]
  Evidence for the pathway: by sequence model
Member: Carnitine operon protein CaiE, gene caiE (SG0072), UniProt B5RGA3
  Function: Overproduction of CaiE stimulates the activity of CaiB and CaiD.
  Evidence for the pathway: by sequence model
Member: L-carnitine/gamma-butyrobetaine antiporter, gene caiT (SG0077), UniProt B5RGA7
  4-(trimethylamino)butanoate(in) + (R)-carnitine(out) = 4-(trimethylamino)butanoate(out) + (R)-carnitine(in) [RHEA:29427]
  Location: Cell inner membrane; Multi-pass membrane protein
  Evidence for the pathway: by sequence model
Member: Protein FixA, gene fixA (SG0078), UniProt B5RGA8
  Function: Required for anaerobic carnitine reduction. May bring reductant to CaiA.
  Evidence for the pathway: by sequence model
